An enzyme

Reaction
  Random hydrolysis of (1->4)-linkages between N-acetyl-beta-D-glucosamine and D-glucuronate residues in hyaluronate

Reactions in KEGG
  G13043 + H2O <=> DWA-2 + N-Acetylgalactosamine (R07824)
  G12336 + H2O <=> DWA-2 + N-Acetylgalactosamine 4-sulfate (R07825)
  Hyaluronic acid + H2O <=> Hyaluronic acid + G00526 (R10905)

Pathways
  Glycosaminoglycan degradation (map00531)
  Metabolic pathways (map01100)

The enzyme described above: hyaluronoglucosaminidase
EC 3.2.1.35
Class: Hydrolases > Glycosylases > Glycosidases, i.e. enzymes that hydrolyse O- and S-glycosyl compounds
Systematic name: hyaluronate 4-glycanohydrolase
Also called: hyaluronidase; hyaluronoglucosidase; chondroitinase; chondroitinase I

Comment
  Also hydrolyses 1,4-beta-D-glycosidic linkages between N-acetyl-galactosamine or N-acetylgalactosamine sulfate and glucuronic acid in chondroitin, chondroitin 4- and 6-sulfates, and dermatan.

Orthologs
  hyaluronoglucosaminidase (hya, K01197): human HYAL4, HYAL1, SPAM1, HYAL3, HYAL2
  cell surface hyaluronidase (TEME2, K22144): human CEMIP2
  cell migration-inducing and hyaluronan-binding protein (CEMIP, KIAA1199, K19031): human CEMIP

History
  EC 3.2.1.35 created 1965, modified 1976, modified 2001 (EC 3.2.1.34 created 1965, incorporated 1972)

References
  Meyer K et al. Hyaluronidases. In: Boyer PD, Lardy H, Myrback K (eds). The Enzymes. 2nd ed. Vol. 4. New York: Academic Press; 1960. p. 447-460.
  Rapport MM et al. Analysis of the products formed on hydrolysis of hyaluronic acid by testicular hyaluronidase. J Am Chem Soc 73:2416-2420 (1951)
  WEISSMANN B. The transglycosylative action of testicular hyaluronidase. J Biol Chem 216:783-94 (1955) PMID:13271353
